Coenzyme M biosynthesis in Methanosarcina barkeri (strain Fusaro / DSM 804)

Class: Cofactor biosynthesis

Member: Cysteate synthase, gene Mbar_A3541, UniProt Q465N2, EC 2.5.1.76
  O-phospho-L-serine + sulfite + H(+) = L-cysteate + phosphate [RHEA:26486]
  Cofactors: pyridoxal 5'-phosphate
  Evidence for the pathway: by sequence model
